Retinoid Metabolic Process 3 (Mouse)
GO-CAM causal activity model. Organism: Mus musculus.
wasDerivedFrom: gomodel:R-HSA-975634 [IRI]

Steps, upstream to downstream:
1. molecular carrier activity, enabled by Rbp2 [mutant phenotype: PMID 12138113]
   part of: retinoid metabolic process [PMID 12138113]
   primary input: all-trans-retinol [PMID 12138113]
   provides input for step 2 (Lrat phosphatidylcholine-retinol O-acyltransferase activity)

2. phosphatidylcholine-retinol O-acyltransferase activity, enabled by Lrat [mutant phenotype: PMID 16115871]
   occurs in: endoplasmic reticulum membrane
   part of: retinoid metabolic process [PMID 16115871]
   provides input for step 3 (chylomicron retinoid binding)

3. retinoid binding, enabled by chylomicron
   input: unnamed entity
   occurs in: cytosol
   part of: chylomicron assembly
   is causally upstream of step 4 (activity)

4. molecular function not specified
   input: all-trans-retinyl ester (part of chylomicron)
   part of: secretion
   is causally upstream of step 5 (activity)

5. molecular function not specified
   occurs in: extracellular region
   part of: chylomicron remodeling
   provides input for step 6 (Lpl lipoprotein lipase activity)

6. lipoprotein lipase activity, enabled by Lpl [genetic interaction: PMID 25589507]
   occurs in: extracellular region [PMID 25589507]
   output: long-chain fatty acid; diglyceride
   part of: retinoid metabolic process [PMID 25589507]
   provides input for step 7 (Ldlr low-density lipoprotein particle receptor activity)

7. low-density lipoprotein particle receptor activity, enabled by Ldlr [mutant phenotype: PMID 8798405]
   occurs in: plasma membrane (part of hepatocyte) [PMID 8798405]
   part of: retinoid metabolic process [PMID 8798405]
   is causally upstream of step 8 (all-trans-retinyl-palmitate hydrolase, all-trans-retinol forming activity)

8. all-trans-retinyl-palmitate hydrolase, all-trans-retinol forming activity
   water => hydron + all-trans-retinol
   occurs in: early endosome (part of hepatocyte)
   part of: retinoid metabolic process
   provides input for step 9 (Retsat all-trans-retinol 13,14-reductase activity)

9. all-trans-retinol 13,14-reductase activity, enabled by Retsat [direct assay: PMID 15358783]
   occurs in: endoplasmic reticulum membrane (part of hepatocyte) [PMID 15358783]
   part of: retinoid metabolic process [PMID 15358783]

10. enzyme activator activity, enabled by Clps [mutant phenotype: PMID 11751900]
   part of: retinoid metabolic process [PMID 11751900]
   directly positively regulates (+) step 11 (Pnlip retinyl-palmitate esterase activity) [mutant phenotype: PMID 11751900]

11. retinyl-palmitate esterase activity, enabled by Pnlip [direct assay: PMID 10769148]
   water + all-trans-retinyl palmitate => hexadecanoic acid
   occurs in: extracellular region
   part of: retinoid metabolic process [PMID 10769148]
   primary output: all-trans-retinol

Gene products: Clps, Ldlr, Lpl, Lrat, Pnlip, Rbp2, Retsat